octanoic acid
Rattus norvegicus, Comparative Toxicogenomics Database, MeSH C031492

Octanoic acid affects the expression of mRNA:
- Nefh (PMID 22954530)

Octanoic acid binds to protein:
- Pparg (PMID 35752307)

Interactions in context:
- octanoic acid inhibits the reaction [SLC22A6 protein results in increased uptake of ochratoxin A] (PMID 10336520)

Effects on cell and tissue processes:
- [Cisplatin affects fatty acid metabolic process] which results in decreased abundance of octanoic acid, in Serum (PMID 39182635)
- octanoic acid results in increased gluconeogenesis, in Liver (PMID 3191164)
- octanoic acid results in increased prostaglandin transport, in Alveolar Epithelial Cells, Cells, Cultured (PMID 32828905)
- [octanoic acid results in increased prostaglandin transport] which results in increased uptake of Dinoprostone, in Alveolar Epithelial Cells, Cells, Cultured (PMID 32828905)
